Pathway: L-histidine biosynthesis
Organism: Endomicrobium trichonymphae

Class: Amino-acid biosynthesis

Sub-pathway: L-histidine from 5-phospho-alpha-D-ribose 1-diphosphate
Step 4 of 9: 1-(5-phosphoribosyl)-5-[(5-phosphoribosylamino)methylideneamino] imidazole-4-carboxamide isomerase, gene hisA (TGRD_496), UniProt B1H0E7, EC 5.3.1.16
  1-(5-phospho-beta-D-ribosyl)-5-[(5-phospho-beta-D-ribosylamino)methylideneamino]imidazole-4-carboxamide = 5-[(5-phospho-1-deoxy-D-ribulos-1-ylimino)methylamino]-1-(5-phospho-beta-D-ribosyl)imidazole-4-carboxamide [RHEA:15469]
  Location: Cytoplasm
  Evidence for the pathway: by sequence model
Step 5 of 9: Imidazole glycerol phosphate synthase subunit HisF, gene hisF (TGRD_495), UniProt B1H0E6, EC 4.3.2.10
  5-[(5-phospho-1-deoxy-D-ribulos-1-ylimino)methylamino]-1-(5-phospho-beta-D-ribosyl)imidazole-4-carboxamide + L-glutamine = D-erythro-1-(imidazol-4-yl)glycerol 3-phosphate + 5-amino-1-(5-phospho-beta-D-ribosyl)imidazole-4-carboxamide + L-glutamate + H(+) [RHEA:24793]
  Location: Cytoplasm
  Evidence for the pathway: by sequence model
Step 6 of 9: Imidazoleglycerol-phosphate dehydratase, gene hisB (TGRD_498), UniProt B1H0E9, EC 4.2.1.19
  D-erythro-1-(imidazol-4-yl)glycerol 3-phosphate = 3-(imidazol-4-yl)-2-oxopropyl phosphate + H2O [RHEA:11040]
  Location: Cytoplasm
  Evidence for the pathway: by sequence model
